Ortholog: DNA polymerase I
KEGG ortholog K02335
Symbol: polA
EC: 2.7.7.7

Pathways
  DNA replication (map03030)
  Base excision repair (map03410)
  Nucleotide excision repair (map03420)
  Homologous recombination (map03440)

Functional classification
  KEGG Orthology (KO) > Brite Hierarchies > Protein families: genetic information processing > DNA replication proteins
  KEGG Orthology (KO) > Brite Hierarchies > Protein families: genetic information processing > DNA repair and recombination proteins
  Enzymes > 2. Transferases > 2.7  Transferring phosphorus-containing groups > 2.7.7  Nucleotidyltransferases > 2.7.7.7  DNA-directed DNA polymerase
  DNA replication proteins > Prokaryotic type > DNA Replication Elongation Factors > Elongation factors (bacterial) > Other elongation factors
  DNA repair and recombination proteins > Prokaryotic type > SSBR (single strand breaks repair) > BER (base exicision repair) > DNA polymerase I
  DNA repair and recombination proteins > Prokaryotic type > SSBR (single strand breaks repair) > NER (nucleotide excision repair) > GGR (global genome repair) factors
  DNA polymerases [br01612.html] > DNA polymerases in prokaryotes, eukaryotes and viruses

Genes in model organisms
  Arabidopsis thaliana (thale cress): POLGAMMA2, POLGAMMA1
  Escherichia coli K-12 MG1655: polA
  Bacillus subtilis subsp. subtilis 168: polA
  Oryza sativa japonica (Japanese rice): 4337150, OsJ_26226, 4344791
  Mycobacterium tuberculosis H37Rv: polA
  Pseudomonas aeruginosa PAO1: polA
  Synechocystis sp. PCC 6803: polA

Cross-references
  COG: COG0258 COG0749
  GO: 0003887

References
  Makiela-Dzbenska K et al. Role of Escherichia coli DNA polymerase I in chromosomal DNA replication fidelity. Mol Microbiol 74:1114-27 (2009) doi:10.1111/j.1365-2958.2009.06921.x
  Parent JS et al. Divergent roles for the two PolI-like organelle DNA polymerases of Arabidopsis. Plant Physiol 156:254-62 (2011) doi:10.1104/pp.111.173849
